Glycosylphosphatidylinositol-anchor biosynthesis in Candida albicans (strain SC5314 / ATCC MYA-2876) (Yeast)

Class: Glycolipid biosynthesis

Member: GPI mannosyltransferase 3, gene GPI10 (CAALFM_C505040WA), UniProt Q5AK24, EC 2.4.1.-
  Location: Endoplasmic reticulum membrane; Multi-pass membrane protein
  Function: Mannosyltransferase involved in glycosylphosphatidylinositol-anchor biosynthesis. Transfers the third mannose to Man2-GlcN-acyl-PI during GPI precursor assembly (By similarity).
Member: Glycosylphosphatidylinositol anchor biosynthesis protein 11, gene GPI11 (CAALFM_C402420CA), UniProt Q5AFT2
  Location: Endoplasmic reticulum membrane; Multi-pass membrane protein
  Function: Acts in the GPI biosynthetic pathway between GlcNAc-PI synthesis and GPI transfer to protein.
Member: GPI mannosyltransferase 1, gene GPI14 (CAALFM_C402100CA), UniProt Q5AMR5, EC 2.4.1.-
  Location: Endoplasmic reticulum membrane; Multi-pass membrane protein
  Function: Mannosyltransferase involved in glycosylphosphatidylinositol-anchor biosynthesis. Transfers the first alpha-1,4-mannose to GlcN-acyl-PI during GPI precursor assembly. Required for cell wall integrity (By similarity).
Member: GPI mannosyltransferase 2, gene GPI18 (CAALFM_C104280CA), UniProt Q59VN0, EC 2.4.1.-
  Location: Endoplasmic reticulum membrane; Multi-pass membrane protein
  Function: Mannosyltransferase involved in glycosylphosphatidylinositol-anchor biosynthesis. Transfers the second mannose to the glycosylphosphatidylinositol during GPI precursor assembly (By similarity).
Member: GPI ethanolamine phosphate transferase 2, gene GPI7 (CAALFM_C105070CA), UniProt Q8TGB2, EC 2.-.-.-
  Location: Endoplasmic reticulum membrane; Multi-pass membrane protein
  Function: Ethanolamine phosphate transferase involved in glycosylphosphatidylinositol-anchor biosynthesis. Transfers ethanolamine phosphate to the GPI second mannose (By similarity).
Member: GPI-anchored wall transfer protein 1, gene GWT1 (CAALFM_C205730CA), UniProt Q873N2, EC 2.3.-.-
  Location: Endoplasmic reticulum membrane; Multi-pass membrane protein
  Function: Probable acetyltransferase, which acetylates the inositol ring of phosphatidylinositol during biosynthesis of GPI-anchor.
Member: GPI ethanolamine phosphate transferase 1, gene MCD4 (CAALFM_C112200WA), UniProt Q5A3M6, EC 2.-.-.-
  Location: Endoplasmic reticulum membrane; Multi-pass membrane protein
  Function: Ethanolamine phosphate transferase involved in glycosylphosphatidylinositol-anchor biosynthesis. Transfers ethanolamine phosphate to the first alpha-1,4-linked mannose of the glycosylphosphatidylinositol precursor of GPI-anchor (By similarity).
Member: Protein PBN1, gene PBN1 (CAALFM_C601370WA), UniProt Q5A4J4
  Location: Endoplasmic reticulum membrane; Single-pass type III membrane protein
  Function: Required for proper folding and/or the stability of a subset of proteins in the endoplasmic reticulum. Component of glycosylphosphatidylinositol-mannosyltransferase 1 which transfers the first of the 4 mannoses in the GPI-anchor precursors during GPI-anchor biosynthesis. Probably acts by stabilizing the mannosyltransferase GPI14 (By similarity).
Member: GPI mannosyltransferase 4, gene SMP3 (CAALFM_C203070CA), UniProt Q5A0L9, EC 2.4.1.-
  Location: Endoplasmic reticulum membrane; Multi-pass membrane protein
  Function: Alpha-1,2-mannosyltransferase involved in glycosylphosphatidylinositol-anchor biosynthesis. Transfers a fourth mannose to trimannosyl-GPIs during GPI precursor assembly. The presence of a fourth mannose in GPI is essential in fungi (By similarity).
